Conhydrine
KEGG compound C19983
Also called: (+)-alpha-Conhydrine

[Properties]
* Formula: C8H17NO
* Exact mass: 143.1310
* Mol weight: 143.23

[Classification]
* Natural toxins > Phytotoxins > Alkaloids > Piperidine alkaloids

[Cross-references]
* CAS: 495-20-5
* PubChem: 135626449
